The Toroidal Type Ion Pore-forming Taxol (Taxol) Family (TC 1.D.155)
============================================================

Transporter Classification Database family. Class 1: Channels/Pores; subclass 1.D: Non-Ribosomally Synthesized Channels.

The Toroidal Type Ion Pore-forming Taxol (Taxol) Family Taxol (paclitaxel) is an anti-cancer ("antineoplastic" or "cytotoxic") chemotherapy drug that is classified as a "plant alkaloid", a "taxane" and an "antimicrotubule agent" (Peltier et al. 2006). It forms toroidal pores in lipid bilayers. The antimicrobial peptide, gramicidin S, enhances membrane adsorption and ion pore formation potency of taxol in lipid bilayers (Ashrafuzzaman 2021).